Relations of Homo sapiens MTHFD1L in KEGG, through Pathway Commons
The pairs below are inferred automatically from reactions and complexes. Any citations are for those, not for the pair itself.

MTHFD1L catalyses a step that follows the step catalysed by ASPA; GGH; GLDC [PMID 8218174, 12937168, 15355973].